Pathway figure: Vitamin C physiology: the known and the unknown and Goldilocks
Paper: Vitamin C physiology: the known and the unknown and Goldilocks. Sebastian J Padayatty, et al. Oral Dis. ;22(6):463-493. PMC4959991, F6

Caption: Ascorbic acid (AA) and dehydroascorbic acid (DHA) transport and recycling in human neutrophils in vitro () () () (, ). When normal human neutrophils in vitro were activated by pathogens (E coli, Enterococcus faecalis, Moraxella catarrhlis, Klebsiella oxytoca, Acinetobacter baumanii or C. albicans) (), neutrophils accumulated ascorbic acid. Intracellular vitamin C concentrations increased from ~ 1.3mM to 8mM, and vitamin C in the culture media decreased to undetectable concentrations from 50µM. These findings did not occur when neutrophils were used from patients with Chronic Granulomatous Disease (). Patients with this condition are unable to make superoxide, and have dysfunctional neutrophils that cannot kill certain pathogens. The observed in vitro phenomena can be accounted for by the proposed model described below. Normal human neutrophils maintain internal vitamin C concentrations of about ~ 1.3mM by uptake of AA by sodium-dependent vitamin C transporter 2 (SVCT2). Activated neutrophils secrete reactive oxygen species because membrane associated NADPH oxidase is able to transfer electrons across the cell membrane, using NADPH in the process. H2O2 is formed, which is a precursor for production of reactive oxygen species (ROS and RNOS). These oxidize extracellular AA to DHA. Neutrophil activation with oxidant formation and its consequent results are shown in red. DHA is rapidly transported into the neutrophil by glucose transporters, probably GLUT1 and GLUT3, and immediately reduced to AA by glutaredoxin, producing a 4 to10-fold increase in neutrophil internal AA concentration. When bacteria are engulfed by the neutrophil, a phagolysosome is formed. Myeloperoxidase containing vesicles fuse with the phagolysosome, such that the oxidant generating reactions occur in a sequestered space. Although superoxide cannot cross the plasma membrane, H2O2 can readily diffuse into the cell. Oxidants generated by H2O2 can be reduced by internal AA. Glutathione (GSH), used by glutaredoxin during DHA reduction, is regenerated from glutathione disulfide (GSSG) by glutathione reductase (GRD) and NADPH. NADPH essential for these reactions is derived predominantly from the pentose phosphate pathway. Two molecules of NADPH are produced by the oxidative phase of pentose phosphate pathway (shown in green) when glucose 6 phosphate is converted to ribulose 6 phosphate (shown in green). Ribulose 6 phosphate undergoes further metabolism in the non-oxidative phase of the pentose phosphate pathway. As NADPH is oxidized to NADP, electrons are transferred to GRD so it can reduce GSSG to GSH. Modified and reproduced from (), with permission of the Journal of Nutritional Biochemistry.
